A lipid-related gene of Arabidopsis thaliana (LIPID MAPS Proteome Database).

EC Number: 1.3.1.-
Cofactor: Name=FMN; Xref=ChEBI:CHEBI:58210; Evidence={ECO:0000250};
Function: Putative oxophytodienoate reductase that may be involved in the biosynthesis or metabolism of oxylipin signaling molecules. {ECO:0000250}.
Similarity: Belongs to the NADH:flavin oxidoreductase/NADH oxidase family. {ECO:0000305}.
BioCyc pathways: jasmonic acid biosynthesis
GO function: FMN binding (IEA); oxidoreductase activity (IEA)
Domains: Aldolase-type TIM barrel; NADH:flavin oxidoreductase/NADH oxidase, N-terminal

The entry described above is AT1G09400, putative 12-oxophytodienoate reductase-like protein 1 (Arabidopsis thaliana).